Candidate Homo sapiens genes, from OCR of the figure and alias matching: APC, CTNNB1, RHOA, CDC42, ATF2, CA1, NPPA

Caption: Wnt signaling pathway was involved in NFPA. (A) Wnt signaling pathway was derived from PTMScan results of NFPAs compared to controls. The red color means upregulation of a molecule in NFPAs, and the green color means downregulation of a molecule in NFPAs. The gradient color degree means slightly different expression tendency of that molecule. (B) Activation of canonical Wnt pathway in NFPAs was verified by Western blot results of GSK-3α, GSK-3β, p-GSK-3β (Ser9), p-GSK-3α/β (Ser21/9), β-catenin and β-actin in control pituitaries (Con) and NFPAs (n ≥ 3). The relative intensity was the ratio of absorbance units of NFPAs compared to Con. *p < 0.05, **p < 0.01.
Paper: Multiomics-Based Signaling Pathway Network Alterations in Human Non-functional Pituitary Adenomas. Ying Long, et al. Front Endocrinol (Lausanne). 2019;10:835. PMC6928143, F5
Pathway figure: Wnt signaling pathway was involved in NFPA
